A compound

[Properties]
* Formula: C2H6NR

[Reactions]
* Acetyl-CoA + this compound <=> CoA + N-Acetyl-2-arylethylamine (R03760, EC 2.3.1.87)

This compound is 2-Arylethylamine.
KEGG compound C15534

[Comment]
* Generic compound in reaction hierarchy

[Cross-references]
* PubChem: 17396526
* ChEBI: 55436
